MalR1/MalR2/MalR3 regulon
Bifidobacterium angulatum DSM 20098, RegPrecise 3

Biological process: Maltose utilization; Maltodextrin utilization
Effector: Maltose
Regulator family: LacI
Regulator locus tag: BIFANG_00269, BIFANG_00273
Regulog: MalR1/MalR2/MalR3 - Bifidobacteriaceae
Regulator type: Transcription factor
Size: 12 genes in 10 operons
Method: comparative genomics reconstruction; positions are relative to the first gene's start codon

Regulated operons:
Operon glgP
  Sites: GTGCCCACGTTGTCAT at -208 (score 4.4); ATGACAACGTATGCAT at -142 (score 5)
  glgP (BIFANG_00488): Glycogen phosphorylase (EC 2.4.1.1)
Operon malF-malG
  Site: TTACAAACGTTTGCAA at -65 (score 5.4)
  malF (BIFANG_00270): Maltose/maltodextrin ABC transporter, permease protein 1
  malG (BIFANG_00271): Maltose/maltodextrin ABC transporter, permease protein 2
Operon malE
  Site: TTGCCATCGTTTGCAA at -37 (score 5.3)
  malE (BIFANG_00267): Maltose/maltodextrin ABC transporter, substrate binding protein
Operon ppgK
  Site: TCGCATACGTTTGCAT at -123 (score 4.9)
  ppgK (BIFANG_01000): Polyphosphate glucokinase (EC 2.7.1.63)
Operon aapA
  Site: TTGATAACGTATGCAT at -166 (score 4.9)
  aapA (BIFANG_01302): Alpha-amylase EC 3.2.1.1 / Pullulanase (EC 3.2.1.41)
Operon pgi
  Site: ATGAGTACGTTTGCAT at -196 (score 4.8)
  pgi (BIFANG_00196): Glucose-6-phosphate isomerase (EC 5.3.1.9)
Operon malR1
  Site: TTGCAAACGTTTGTAA at -101 (score 5.4)
  malR1 (BIFANG_00269): Transcriptional regulator of maltose/maltodextrin utilization, LacI family
Operon malQ-malR2
  Site: TTGCAATCGTTGTCAA at -123 (score 5.2)
  malQ (BIFANG_00274): 4-alpha-glucanotransferase (amylomaltase) (EC 2.4.1.25)
  malR2 (BIFANG_00273): Transcriptional regulator of maltose/maltodextrin utilization, LacI family
Operon malQ1
  Site: TTGCAAACGTTAGCTA at -125 (score 5)
  malQ1 (BIFANG_00703): 4-alpha-glucanotransferase (amylomaltase) (EC 2.4.1.25)
Operon pgm
  Site: ATGCCAACGTTTTCAA at -49 (score 5.3)
  pgm (BIFANG_00762): Phosphoglucomutase (EC 5.4.2.2)
